Leucovorin
Azumapecten farreri, Comparative Toxicogenomics Database, MeSH D002955

Effects on cell and tissue processes:
- [sodium arsenite affects folic acid metabolic process] which results in increased abundance of Leucovorin, in Gills (PMID 36459772)
